2-keto-4-methylthiobutyric acid
Rattus norvegicus, Comparative Toxicogenomics Database, MeSH C014632

Interactions in context:
- KYAT1 protein affects the metabolism of 2-keto-4-methylthiobutyric acid (PMID 2711386)

Effects on cell and tissue processes:
- [Cisplatin affects regulation of metabolic process] which results in decreased abundance of 2-keto-4-methylthiobutyric acid, in Kidney (PMID 31926187)
